Compound: 6-Hydroxyflavone
KEGG compound C14137
Also called: 6-Hydroxy-2-phenyl-4-benzopyrone

Properties:
  Formula: C15H10O3
  Exact mass: 238.0630
  Mol weight: 238.24

Classification:
  Lipids > PK  Polyketides > PK12 Flavonoids > PK1211 Flavones and Flavonols

Cross-references:
  CAS: 6665-83-4
  PubChem: 7846951
  NIKKAJI: J298.052E
